Possible Homo sapiens genes, matched automatically to the figure's text: TLR6, TIRAP, MYD88, TOLLIP, TRAF6, ECSIT, HMGB1

Caption: Activation of TLR-mediated signaling may induce HMGB1 Cys23–Cys45 disulfide bond formation. Activation of TLRs results in the translocation of TRAF6 to mitochondria, where it interacts with the protein ECSIT. This is followed by ECSIT ubiquitination and enrichment in the mitochondria, culminating in significantly increased mitochondrial ROS generation. It is conceivable that this TLR–TRAF6–ECSIT–mitochondrial ROS signal pathway promotes HMGB1 oxidation during inflammation. ECSIT, evolutionarily conserved signaling intermediate in Toll pathway; ROS, reactive oxygen species; TRAF6, tumor necrosis factor receptor-associated factor 6. To see this illustration in color, the reader is referred to the web version of this article at www.liebertpub.com/ars
Paper: Regulation of Posttranslational Modifications of HMGB1 During Immune Responses. Yiting Tang, et al. Antioxid Redox Signal. 2016 Apr 20;24(12):620-634. PMC5349223, F6
Pathway figure: Regulation of Posttranslational Modifications of HMGB1 During Immune Responses
